Pathway figure: Comparative transcriptome analysis reveals sesquiterpenoid biosynthesis among 1-, 2- and 3-year old Atractylodes chinensis
Paper: Comparative transcriptome analysis reveals sesquiterpenoid biosynthesis among 1-, 2- and 3-year old Atractylodes chinensis. Jianhua Zhao, et al. BMC Plant Biol. 2021;21:354. PMC8314494, F8

Caption: Flow diagram of putative sesquiterpenoid and triterpenoid biosynthetic pathway. The red letters represent key enzymes for the action of sesquiterpenoid and triterpenoid biosynthetic pathway. Solid line represented directly catalytic reaction, and dotted line for indirectly catalytic reaction
